A biochemical reaction

Equation
ATP + THF-polyglutamate(n) + L-Glutamate <=> ADP + Orthophosphate + THF-polyglutamate(n+1)

Compounds
* ATP (C00002, C10H16N5O13P3)
* ADP (C00008, C10H15N5O10P2)
* Orthophosphate (C00009, H3PO4)
* L-Glutamate (C00025, C5H9NO4)
* THF-polyglutamate (C03541, C24H30N8O9(C5H7NO3)n-2)

Substrate-product pairs
* ATP / ADP (RC00002)
* L-Glutamate / THF-polyglutamate (RC00064)

Pathways
* Folate biosynthesis (map00790)
* Biosynthesis of cofactors (map01240)

The reaction described above: tetrahydropteroyl-gamma-polyglutamate:L-glutamate gamma-ligase (ADP-forming)
KEGG reaction R04241

Enzymes
* tetrahydrofolate synthase (EC 6.3.2.17)

Orthologs
* folylpolyglutamate synthase (FPGS, K01930): human FPGS; budding yeast MET7; Arabidopsis DFC, DFD, DFB
* dihydrofolate synthase / folylpolyglutamate synthase (folC, K11754): E. coli folC
* dihydrofolate synthase / folylpolyglutamate synthase (folC2, K22099)

Cross-references
* RHEA: 10583
